IL8- and CXCR1-mediated signaling events (part 1 of 3)
Source: NCI Pathway Interaction Database, through Pathway Commons. Organism: Homo sapiens.
The pairs below are inferred automatically from reactions and complexes. Any citations are for those, not for the pair itself.

Binary relations derived from the pathway's reactions:
Ca ++ affects PRKCA [PMID 8486706, 8903320, 9296496, 9398617, 11704645, 11940581 and 6 more]; PRKCB [PMID 8903320, 9296496, 10327068, 11704645, 12598525, 15905535]; PRKCG [PMID 9296496, 15905535].
GTP affects PLCB1, PLCB3 [PMID 1328213, 8316840, 9115251, 12039967]; PLCB2 [PMID 1328213, 8316840, 9115251, 9799233, 10212262, 10766244 and 6 more]; PLD1 [PMID 7812007, 7929302, 8692878, 10037681, 10589680, 10747870 and 7 more].
Each of BLK, FGR changes the state of ARFGAP1 [PMID 1708307, 8125934, 8316840, 8903320, 9115251, 9388229 and 14 more]; CALM1, CALM2, CALM3 [PMID 1708307, 8125934, 8316840, 8903320, 9115251, 9398617 and 16 more]; CHN2 [PMID 1708307, 8125934, 8316840, 8903320, 9115251, 9398617 and 14 more]; HRAS [PMID 1379346, 1708307, 7637786, 7684828, 7828890, 8125934 and 44 more]; KRAS [PMID 1708307, 8125934, 8316840, 8903320, 9115251, 9398617 and 16 more]; NFATC2 [PMID 1708307, 8125934, 8316840, 8903320, 9115251, 9398617 and 14 more]; NRAS [PMID 1379346, 1708307, 8125934, 8316840, 8903320, 9115251 and 24 more]; PRKCA [PMID 1708307, 8125934, 8316840, 8319594, 8486706, 8903320 and 22 more]; PRKCB, PRKCG [PMID 1708307, 8125934, 8316840, 8319594, 8903320, 9115251 and 16 more]; PRKCD [PMID 1708307, 7935392, 8125934, 8316840, 8319594, 8903320 and 21 more]; PRKCE [PMID 1708307, 7737351, 8125934, 8316840, 8319594, 8486706 and 20 more]; PRKCH [PMID 1708307, 8125934, 8316840, 8319594, 8903320, 9115251 and 14 more]; PRKCQ [PMID 1708307, 3919143, 8125934, 8316840, 8319594, 8903320 and 20 more]; PRRT2 [PMID 1708307, 8125934, 8316840, 8903320, 9115251, 9398617 and 15 more]; RASGRP1 [PMID 1708307, 8125934, 8316840, 8903320, 9115251, 9398617 and 15 more]; RASGRP2 [PMID 1708307, 8125934, 8316840, 8903320, 9115251, 9398617 and 15 more]; RRAS [PMID 1708307, 8125934, 8316840, 8903320, 9115251, 9228027 and 22 more]; TRPC3 [PMID 1708307, 8125934, 8316840, 8903320, 9115251, 9398617 and 14 more].
BLNK changes the state of ARFGAP1 [PMID 1319997, 1708307, 2558572, 3144974, 8125934, 8316840 and 21 more]; CALM1, CALM2, CALM3 [PMID 1319997, 1708307, 2558572, 3144974, 8125934, 8316840 and 23 more]; CHN2 [PMID 1319997, 1708307, 2558572, 3144974, 8125934, 8316840 and 21 more]; HRAS [PMID 1319997, 1379346, 1708307, 2558572, 3144974, 7637786 and 51 more]; KRAS [PMID 1319997, 1708307, 2558572, 3144974, 8125934, 8316840 and 23 more]; NFATC2 [PMID 1319997, 1708307, 2558572, 3144974, 8125934, 8316840 and 21 more]; NRAS [PMID 1319997, 1379346, 1708307, 2558572, 3144974, 8125934 and 31 more]; PRKCA [PMID 1319997, 1374290, 1376928, 1599430, 1705565, 1708307 and 48 more]; PRKCB [PMID 1319997, 1374290, 1376928, 1599430, 1705565, 1708307 and 39 more]; PRKCD [PMID 1319997, 1374290, 1376928, 1599430, 1705565, 1708307 and 38 more]; PRKCE [PMID 1319997, 1374290, 1376928, 1599430, 1705565, 1708307 and 38 more]; PRKCG [PMID 1319997, 1374290, 1376928, 1599430, 1705565, 1708307 and 35 more]; PRKCH [PMID 1319997, 1374290, 1376928, 1599430, 1705565, 1708307 and 32 more]; PRKCQ [PMID 1319997, 1374290, 1376928, 1599430, 1705565, 1708307 and 38 more]; PRRT2 [PMID 1319997, 1708307, 2558572, 3144974, 8125934, 8316840 and 22 more]; RASGRP1 [PMID 1319997, 1374290, 1376928, 1599430, 1705565, 1708307 and 40 more]; RASGRP2 [PMID 1319997, 1374290, 1376928, 1599430, 1705565, 1708307 and 34 more]; RRAS [PMID 1319997, 1708307, 2558572, 3144974, 8125934, 8316840 and 29 more]; TRPC3 [PMID 1319997, 1374290, 1376928, 1599430, 1705565, 1708307 and 36 more].
BTK changes the state of ARFGAP1 [PMID 1319997, 1708307, 2558572, 3144974, 8125934, 8316840 and 21 more]; CALM1, CALM2, CALM3 [PMID 1319997, 1708307, 2558572, 3144974, 8125934, 8316840 and 23 more]; CHN2 [PMID 1319997, 1708307, 2558572, 3144974, 8125934, 8316840 and 21 more]; HRAS [PMID 1319997, 1379346, 1708307, 2558572, 3144974, 7637786 and 51 more]; KRAS [PMID 1319997, 1708307, 2558572, 3144974, 8125934, 8316840 and 23 more]; NFATC2 [PMID 1319997, 1708307, 2558572, 3144974, 8125934, 8316840 and 21 more]; NRAS [PMID 1319997, 1379346, 1708307, 2558572, 3144974, 8125934 and 31 more]; PRKCA [PMID 1319997, 1374290, 1376928, 1599430, 1705565, 1708307 and 54 more]; PRKCB [PMID 1319997, 1374290, 1376928, 1599430, 1705565, 1708307 and 45 more]; PRKCD [PMID 1319997, 1374290, 1376928, 1599430, 1705565, 1708307 and 54 more]; PRKCE [PMID 1319997, 1374290, 1376928, 1599430, 1705565, 1708307 and 45 more]; PRKCG [PMID 1319997, 1374290, 1376928, 1599430, 1705565, 1708307 and 35 more]; PRKCH [PMID 1319997, 1374290, 1376928, 1599430, 1705565, 1708307 and 32 more]; PRKCQ [PMID 1319997, 1374290, 1376928, 1599430, 1705565, 1708307 and 47 more]; PRRT2 [PMID 1319997, 1708307, 2558572, 3144974, 8125934, 8316840 and 22 more]; RASGRP1 [PMID 1319997, 1374290, 1376928, 1599430, 1705565, 1708307 and 48 more]; RASGRP2 [PMID 1319997, 1374290, 1376928, 1599430, 1705565, 1708307 and 42 more]; RRAS [PMID 1319997, 1708307, 2558572, 3144974, 8125934, 8316840 and 29 more]; TRPC3 [PMID 1319997, 1374290, 1376928, 1599430, 1705565, 1708307 and 43 more].
CBL changes the state of ARFGAP1 [PMID 1708307, 8125934, 8316840, 8903320, 9115251, 9388229 and 14 more]; CALM1, CALM2, CALM3 [PMID 1708307, 8125934, 8316840, 8903320, 9115251, 9398617 and 16 more]; CHN2 [PMID 1708307, 8125934, 8316840, 8903320, 9115251, 9398617 and 14 more]; HRAS [PMID 1379346, 1708307, 7637786, 7684828, 7828890, 8125934 and 44 more]; KRAS [PMID 1708307, 8125934, 8316840, 8903320, 9115251, 9398617 and 16 more]; NFATC2 [PMID 1708307, 8125934, 8316840, 8903320, 9115251, 9398617 and 14 more]; NRAS [PMID 1379346, 1708307, 8125934, 8316840, 8903320, 9115251 and 24 more]; PRKCA [PMID 1334462, 1708307, 2196173, 8125934, 8316840, 8319594 and 26 more]; PRKCB [PMID 1334462, 1708307, 2196173, 8125934, 8316840, 8319594 and 20 more]; PRKCD [PMID 1334462, 1708307, 2196173, 7499357, 7935392, 8125934 and 34 more]; PRKCE [PMID 1334462, 1708307, 2196173, 7737351, 8125934, 8316840 and 25 more]; PRKCG [PMID 1708307, 8125934, 8316840, 8319594, 8903320, 9115251 and 16 more]; PRKCH [PMID 1708307, 8125934, 8316840, 8319594, 8903320, 9115251 and 14 more]; PRKCQ [PMID 1334462, 1708307, 2196173, 3919143, 8125934, 8316840 and 27 more]; PRRT2 [PMID 1708307, 8125934, 8316840, 8903320, 9115251, 9398617 and 15 more]; RASGRP1 [PMID 1334462, 1708307, 2196173, 8125934, 8316840, 8903320 and 21 more]; RASGRP2 [PMID 1334462, 1708307, 2196173, 8125934, 8316840, 8903320 and 21 more]; RRAS [PMID 1708307, 8125934, 8316840, 8903320, 9115251, 9228027 and 22 more]; TRPC3 [PMID 1334462, 1708307, 2196173, 8125934, 8316840, 8903320 and 19 more].
Each of CXCL8, CXCR1 changes the state of GNA14, GNA15 [PMID 8316840]; GNAI2 [PMID 8662698, 8903513, 10188995]; GNB1, GNG2 [PMID 8316840, 8662698, 8903513, 10188995].
DNM1 changes the state of ARRB1, CXCL8 [PMID 8702597, 9726994, 10196223, 10347185, 10623425, 12411301 and 3 more]; ARRB2 [PMID 8702597, 9726994, 10085139, 10196223, 10347185, 10623425 and 8 more]; CXCR1 [PMID 8702597, 9726994, 10347185, 10623425, 12626541, 15028716].
FYN changes the state of ARFGAP1 [PMID 1708307, 8125934, 8316840, 8903320, 9115251, 9388229 and 14 more]; CALM1, CALM2, CALM3 [PMID 1708307, 8125934, 8316840, 8903320, 9115251, 9398617 and 16 more]; CHN2 [PMID 1708307, 8125934, 8316840, 8903320, 9115251, 9398617 and 15 more]; HRAS [PMID 1371879, 1377053, 1379346, 1569084, 1708307, 1721591 and 143 more]; KRAS [PMID 1371879, 1377053, 1569084, 1708307, 1721591, 1898771 and 121 more]; NFATC2 [PMID 1708307, 8125934, 8316840, 8903320, 9115251, 9398617 and 14 more]; NRAS [PMID 1371879, 1377053, 1379346, 1569084, 1708307, 1721591 and 127 more]; PRKCA [PMID 1334462, 1708307, 2196173, 8125934, 8316840, 8319594 and 26 more]; PRKCB [PMID 1334462, 1708307, 2196173, 8125934, 8316840, 8319594 and 20 more]; PRKCD [PMID 1334462, 1708307, 2196173, 7499357, 7935392, 8125934 and 35 more]; PRKCE [PMID 1334462, 1708307, 2196173, 7737351, 8125934, 8316840 and 25 more]; PRKCG [PMID 1708307, 8125934, 8316840, 8319594, 8903320, 9115251 and 16 more]; PRKCH [PMID 1708307, 8125934, 8316840, 8319594, 8903320, 9115251 and 14 more]; PRKCQ [PMID 1334462, 1708307, 2196173, 3919143, 8125934, 8316840 and 27 more]; PRRT2 [PMID 1708307, 8125934, 8316840, 8903320, 9115251, 9398617 and 15 more]; RASGRP1 [PMID 1334462, 1708307, 2196173, 8125934, 8316840, 8903320 and 21 more]; RASGRP2 [PMID 1334462, 1708307, 2196173, 8125934, 8316840, 8903320 and 21 more]; RRAS [PMID 1708307, 7997267, 8125934, 8316840, 8903320, 9032297 and 28 more]; TRPC3 [PMID 1334462, 1708307, 2196173, 8125934, 8316840, 8903320 and 19 more].
GAB1 changes the state of ABI1 [PMID 1374684, 1381348, 1652056, 2466336, 2833705, 7543144 and 163 more]; ABI2, WASF1 [PMID 1374684, 1381348, 1652056, 2466336, 2833705, 7543144 and 151 more]; ADAP1 [PMID 1652056, 7982920, 8052307, 9029085, 9307042, 9593664 and 24 more]; AKT1 [PMID 1374684, 1381348, 1652056, 2466336, 2833705, 7543144 and 193 more]; AKT2 [PMID 1374684, 1381348, 1652056, 2466336, 2833705, 7543144 and 149 more]; AKT3 [PMID 1374684, 1381348, 1652056, 2466336, 2833705, 7543144 and 144 more]; APC, ARHGEF4 [PMID 1652056, 7982920, 8052307, 9029085, 9307042, 9593664 and 24 more]; ARAP3 [PMID 1652056, 7982920, 8052307, 9029085, 9307042, 9593664 and 24 more]; ARF6 [PMID 1652056, 7982920, 8052307, 9029085, 9307042, 9593664 and 27 more]; BRK1, CYFIP2, NCKAP1, WASF2 [PMID 1374684, 1381348, 1652056, 2466336, 2833705, 7543144 and 159 more]; BTK [PMID 1374684, 1381348, 1652056, 2466336, 2833705, 7543144 and 159 more]; CYTH1 [PMID 1652056, 7982920, 8052307, 9029085, 9072969, 9307042 and 25 more]; CYTH2 [PMID 1652056, 7982920, 8052307, 9029085, 9072969, 9307042 and 27 more]; CYTH3 [PMID 1652056, 7982920, 8052307, 9029085, 9072969, 9307042 and 28 more]; DOK1 [PMID 1652056, 7982920, 8052307, 9029085, 9307042, 9593664 and 25 more]; EPS8 [PMID 1652056, 7982920, 8052307, 9029085, 9307042, 9593664 and 29 more]; GSN [PMID 1652056, 7982920, 8052307, 8744948, 9029085, 9307042 and 24 more]; HRAS [PMID 1549362, 1652056, 2116237, 2121370, 2833817, 7637787 and 55 more]; ITK [PMID 1374684, 1381348, 1652056, 2466336, 2833705, 7543144 and 147 more]; MTOR [PMID 1652056, 7982920, 8052307, 9029085, 9307042, 9593664 and 27 more]; PDPK1 [PMID 1374684, 1381348, 1652056, 2466336, 2833705, 7543144 and 147 more]; PIK3CA [PMID 1375946, 1381348, 1652056, 1718989, 7499247, 7513258 and 70 more]; RAC1 [PMID 1374684, 1381348, 1652056, 2466336, 2833705, 7479768 and 354 more]; SGK1 [PMID 1652056, 7982920, 8052307, 9029085, 9307042, 9593664 and 25 more]; SOS1 [PMID 1374684, 1381348, 1652056, 2466336, 2833705, 7543144 and 167 more]; VAV2 [PMID 1374684, 1381348, 1652056, 2466336, 2833705, 7543144 and 155 more].
Each of GNA14, GNA15 changes the state of PLCB1, PLCB3 [PMID 1328213, 8316840, 9115251, 12039967]; PLCB2 [PMID 1328213, 8316840, 9115251, 10766244, 10779527, 12039967 and 2 more]; PRKCA [PMID 1319997, 1333955, 1644792, 2550068, 2558572, 2841328 and 42 more]; PRKCB [PMID 1319997, 1333955, 1644792, 2550068, 2558572, 2841328 and 34 more]; PRKCE [PMID 1319997, 1333955, 1644792, 2550068, 2558572, 2841328 and 34 more]; PRKCG [PMID 1319997, 1333955, 1644792, 2550068, 2558572, 2841328 and 25 more].
Each of GNAI2, PRKCQ changes the state of PRKCA [PMID 1883394, 8125934, 8486706, 8903320, 9296496, 9398617 and 21 more]; PRKCB [PMID 1883394, 8125934, 8903320, 9296496, 9846481, 10327068 and 16 more]; PRKCG [PMID 1883394, 8125934, 9296496, 9846481, 10677043, 11287959 and 12 more].
GNB1 changes the state of ABI1 [PMID 1374684, 1381348, 1652056, 2466336, 2833705, 7543144 and 163 more]; ABI2, WASF1 [PMID 1374684, 1381348, 1652056, 2466336, 2833705, 7543144 and 151 more]; ADAP1 [PMID 1652056, 7982920, 8052307, 9029085, 9307042, 9593664 and 24 more]; AKT1 [PMID 1374684, 1381348, 1652056, 2466336, 2833705, 7543144 and 183 more]; AKT2 [PMID 1374684, 1381348, 1652056, 2466336, 2833705, 7543144 and 149 more]; AKT3 [PMID 1374684, 1381348, 1652056, 2466336, 2833705, 7543144 and 144 more]; APC, ARHGEF4 [PMID 1652056, 7982920, 8052307, 9029085, 9307042, 9593664 and 24 more]; ARAP3 [PMID 1652056, 7982920, 8052307, 9029085, 9307042, 9593664 and 24 more]; ARF6 [PMID 1652056, 7982920, 8052307, 9029085, 9307042, 9593664 and 27 more]; BRK1, CYFIP2, NCKAP1, WASF2 [PMID 1374684, 1381348, 1652056, 2466336, 2833705, 7543144 and 159 more]; BTK [PMID 1374684, 1381348, 1652056, 2466336, 2833705, 7543144 and 157 more]; CYTH1 [PMID 1652056, 7982920, 8052307, 9029085, 9072969, 9307042 and 25 more]; CYTH2 [PMID 1652056, 7982920, 8052307, 9029085, 9072969, 9307042 and 27 more]; CYTH3 [PMID 1652056, 7982920, 8052307, 9029085, 9072969, 9307042 and 28 more]; DOK1 [PMID 1652056, 7982920, 8052307, 9029085, 9307042, 9593664 and 25 more]; EPS8 [PMID 1652056, 7982920, 8052307, 9029085, 9307042, 9593664 and 29 more]; GAB1 [PMID 1374684, 1381348, 1652056, 2466336, 2833705, 7543144 and 147 more]; GSN [PMID 1652056, 7982920, 8052307, 8744948, 9029085, 9307042 and 24 more]; HRAS [PMID 1549362, 1652056, 2116237, 2121370, 2833817, 7637787 and 67 more]; ITK [PMID 1374684, 1381348, 1652056, 2466336, 2833705, 7543144 and 147 more]; MTOR [PMID 1652056, 7982920, 8052307, 9029085, 9307042, 9593664 and 27 more]; PDPK1 [PMID 1374684, 1381348, 1652056, 2466336, 2833705, 7543144 and 146 more]; PIK3CA [PMID 1652056, 7637810, 7982920, 8052307, 8086421, 8090789 and 40 more]; PLCB1 [PMID 1328213, 8316840, 12039967, 17675482]; PLCB2 [PMID 1328213, 8316840, 10766244, 10779527, 12039967, 12716374 and 2 more]; PLCB3 [PMID 1328213, 8316840, 10669417, 12039967, 17675482]; RAC1 [PMID 1374684, 1381348, 1652056, 2466336, 2833705, 7543144 and 198 more]; SGK1 [PMID 1652056, 7982920, 8052307, 9029085, 9307042, 9593664 and 25 more]; SOS1 [PMID 1374684, 1381348, 1652056, 2466336, 2833705, 7543144 and 167 more]; VAV2 [PMID 1374684, 1381348, 1652056, 2466336, 2833705, 7543144 and 155 more].
GNG2 changes the state of ABI1 [PMID 1374684, 1381348, 1652056, 2466336, 2833705, 7543144 and 163 more]; ABI2, WASF1 [PMID 1374684, 1381348, 1652056, 2466336, 2833705, 7543144 and 151 more]; ADAP1 [PMID 1652056, 7982920, 8052307, 9029085, 9307042, 9593664 and 24 more]; AKT1 [PMID 1374684, 1381348, 1652056, 2466336, 2833705, 7543144 and 183 more]; AKT2 [PMID 1374684, 1381348, 1652056, 2466336, 2833705, 7543144 and 149 more]; AKT3 [PMID 1374684, 1381348, 1652056, 2466336, 2833705, 7543144 and 144 more]; APC, ARHGEF4 [PMID 1652056, 7982920, 8052307, 9029085, 9307042, 9593664 and 24 more]; ARAP3 [PMID 1652056, 7982920, 8052307, 9029085, 9307042, 9593664 and 24 more]; ARF6 [PMID 1652056, 7982920, 8052307, 9029085, 9307042, 9593664 and 27 more]; BRK1, CYFIP2, NCKAP1, WASF2 [PMID 1374684, 1381348, 1652056, 2466336, 2833705, 7543144 and 159 more]; BTK [PMID 1374684, 1381348, 1652056, 2466336, 2833705, 7543144 and 157 more]; CYTH1 [PMID 1652056, 7982920, 8052307, 9029085, 9072969, 9307042 and 25 more]; CYTH2 [PMID 1652056, 7982920, 8052307, 9029085, 9072969, 9307042 and 27 more]; CYTH3 [PMID 1652056, 7982920, 8052307, 9029085, 9072969, 9307042 and 28 more]; DOK1 [PMID 1652056, 7982920, 8052307, 9029085, 9307042, 9593664 and 25 more]; EPS8 [PMID 1652056, 7982920, 8052307, 9029085, 9307042, 9593664 and 29 more]; GAB1 [PMID 1374684, 1381348, 1652056, 2466336, 2833705, 7543144 and 147 more]; GSN [PMID 1652056, 7982920, 8052307, 8744948, 9029085, 9307042 and 24 more]; HRAS [PMID 1549362, 1652056, 2116237, 2121370, 2833817, 7637787 and 67 more]; ITK [PMID 1374684, 1381348, 1652056, 2466336, 2833705, 7543144 and 147 more]; MTOR [PMID 1652056, 7982920, 8052307, 9029085, 9307042, 9593664 and 27 more]; PDPK1 [PMID 1374684, 1381348, 1652056, 2466336, 2833705, 7543144 and 146 more]; PIK3CA [PMID 1652056, 7637810, 7982920, 8052307, 8086421, 8090789 and 40 more]; PLCB1 [PMID 1328213, 8316840, 12039967, 17675482]; PLCB2 [PMID 1328213, 8316840, 10212262, 10766244, 10779527, 12039967 and 3 more]; PLCB3 [PMID 1328213, 8316840, 10669417, 12039967, 17675482]; RAC1 [PMID 1374684, 1381348, 1652056, 2466336, 2833705, 7543144 and 198 more]; SGK1 [PMID 1652056, 7982920, 8052307, 9029085, 9307042, 9593664 and 25 more]; SOS1 [PMID 1374684, 1381348, 1652056, 2466336, 2833705, 7543144 and 167 more]; VAV2 [PMID 1374684, 1381348, 1652056, 2466336, 2833705, 7543144 and 155 more].
GRAP2 changes the state of ABI1 [PMID 1374684, 1381348, 1652056, 2466336, 2833705, 7543144 and 163 more]; ABI2, WASF1 [PMID 1374684, 1381348, 1652056, 2466336, 2833705, 7543144 and 151 more]; ADAP1 [PMID 1652056, 7982920, 8052307, 9029085, 9307042, 9593664 and 24 more]; AKT1 [PMID 1374684, 1381348, 1652056, 2466336, 2833705, 7543144 and 183 more]; AKT2 [PMID 1374684, 1381348, 1652056, 2466336, 2833705, 7543144 and 149 more]; AKT3 [PMID 1374684, 1381348, 1652056, 2466336, 2833705, 7543144 and 144 more]; APC, ARHGEF4 [PMID 1652056, 7982920, 8052307, 9029085, 9307042, 9593664 and 24 more]; ARAP3 [PMID 1652056, 7982920, 8052307, 9029085, 9307042, 9593664 and 24 more]; ARF6 [PMID 1652056, 7982920, 8052307, 9029085, 9307042, 9593664 and 27 more]; ARFGAP1 [PMID 1708307, 8125934, 8316840, 8903320, 9115251, 9388229 and 14 more]; BRK1, CYFIP2, NCKAP1, WASF2 [PMID 1374684, 1381348, 1652056, 2466336, 2833705, 7543144 and 159 more]; BTK [PMID 1374684, 1381348, 1652056, 2466336, 2833705, 7518558 and 157 more]; CALM1, CALM2, CALM3 [PMID 1708307, 8125934, 8316840, 8903320, 9115251, 9398617 and 16 more]; CHN2 [PMID 1708307, 8125934, 8316840, 8903320, 9115251, 9398617 and 14 more]; CYTH1 [PMID 1652056, 7982920, 8052307, 9029085, 9072969, 9307042 and 25 more]; CYTH2 [PMID 1652056, 7982920, 8052307, 9029085, 9072969, 9307042 and 27 more]; CYTH3 [PMID 1652056, 7982920, 8052307, 9029085, 9072969, 9307042 and 28 more]; DOK1 [PMID 1652056, 7982920, 8052307, 9029085, 9307042, 9593664 and 25 more]; EPS8 [PMID 1652056, 7982920, 8052307, 9029085, 9307042, 9593664 and 29 more]; GAB1 [PMID 1374684, 1381348, 1652056, 2466336, 2833705, 7543144 and 147 more]; GSN [PMID 1652056, 7982920, 8052307, 8744948, 9029085, 9307042 and 24 more]; HRAS [PMID 1379346, 1549362, 1652056, 1708307, 2116237, 2121370 and 106 more]; ITK [PMID 1652056, 7518558, 7982920, 8052307, 8629002, 8630736 and 29 more]; KRAS [PMID 1708307, 8125934, 8316840, 8903320, 9115251, 9398617 and 16 more]; MTOR [PMID 1652056, 7982920, 8052307, 9029085, 9307042, 9593664 and 27 more]; NFATC2 [PMID 1708307, 8125934, 8316840, 8903320, 9115251, 9398617 and 14 more]; NRAS [PMID 1379346, 1708307, 8125934, 8316840, 8903320, 9115251 and 24 more]; PDPK1 [PMID 1374684, 1381348, 1652056, 2466336, 2833705, 7543144 and 146 more]; PIK3CA [PMID 1652056, 7982920, 8052307, 9029085, 9307042, 9593664 and 23 more]; PRKCA [PMID 1334462, 1708307, 2196173, 7612269, 8034732, 8125934 and 31 more].
GRAP2 changes the state of PRKCB [PMID 1334462, 1708307, 2196173, 7612269, 8034732, 8125934 and 25 more]; PRKCD [PMID 1334462, 1708307, 2196173, 7499357, 7612269, 7935392 and 39 more]; PRKCE [PMID 1334462, 1708307, 2196173, 7612269, 7737351, 8034732 and 30 more]; PRKCG [PMID 1708307, 8125934, 8316840, 8319594, 8903320, 9115251 and 16 more]; PRKCH [PMID 1708307, 8125934, 8316840, 8319594, 8903320, 9115251 and 14 more]; PRKCQ [PMID 1334462, 1708307, 2196173, 3919143, 7612269, 8034732 and 32 more]; PRRT2 [PMID 1708307, 8125934, 8316840, 8903320, 9115251, 9398617 and 15 more]; RAC1 [PMID 1374684, 1381348, 1652056, 2466336, 2833705, 7543144 and 210 more]; RASGRP1 [PMID 1334462, 1708307, 2196173, 7612269, 8034732, 8125934 and 26 more]; RASGRP2 [PMID 1334462, 1708307, 2196173, 7612269, 8034732, 8125934 and 26 more]; RRAS [PMID 1708307, 8125934, 8316840, 8903320, 9115251, 9228027 and 22 more]; SGK1 [PMID 1652056, 7982920, 8052307, 9029085, 9307042, 9593664 and 25 more]; SOS1 [PMID 1374684, 1381348, 1652056, 2466336, 2833705, 7543144 and 156 more]; TRPC3 [PMID 1334462, 1708307, 2196173, 7612269, 8034732, 8125934 and 24 more]; VAV2 [PMID 1374684, 1381348, 1652056, 2466336, 2833705, 7543144 and 145 more].
GRK2 changes the state of CXCL8 [PMID 7578017, 9553132, 10347185, 12626541].
HCK changes the state of ARFGAP1 [PMID 1708307, 8125934, 8316840, 8903320, 9115251, 9388229 and 14 more]; CALM1, CALM2, CALM3 [PMID 1708307, 8125934, 8316840, 8903320, 9115251, 9398617 and 16 more]; CHN2 [PMID 1708307, 8125934, 8316840, 8903320, 9115251, 9398617 and 14 more]; HRAS [PMID 1379346, 1708307, 7637786, 7684828, 7828890, 8125934 and 44 more]; KRAS [PMID 1708307, 8125934, 8316840, 8903320, 9115251, 9398617 and 22 more]; NFATC2 [PMID 1708307, 8125934, 8316840, 8903320, 9115251, 9398617 and 14 more]; NRAS [PMID 1379346, 1708307, 8125934, 8316840, 8903320, 9115251 and 24 more]; PRKCA [PMID 1334462, 1708307, 2196173, 8125934, 8316840, 8319594 and 26 more]; PRKCB [PMID 1334462, 1708307, 2196173, 8125934, 8316840, 8319594 and 20 more]; PRKCD [PMID 1334462, 1708307, 2196173, 7499357, 7935392, 8125934 and 35 more]; PRKCE [PMID 1334462, 1708307, 2196173, 7737351, 8125934, 8316840 and 25 more]; PRKCG [PMID 1708307, 8125934, 8316840, 8319594, 8903320, 9115251 and 16 more]; PRKCH [PMID 1708307, 8125934, 8316840, 8319594, 8903320, 9115251 and 14 more]; PRKCQ [PMID 1334462, 1708307, 2196173, 3919143, 8125934, 8316840 and 27 more]; PRRT2 [PMID 1708307, 8125934, 8316840, 8903320, 9115251, 9398617 and 15 more]; RASGRP1 [PMID 1334462, 1708307, 2196173, 8125934, 8316840, 8903320 and 21 more]; RASGRP2 [PMID 1334462, 1708307, 2196173, 8125934, 8316840, 8903320 and 21 more]; RRAS [PMID 1708307, 8125934, 8316840, 8903320, 9115251, 9228027 and 22 more]; TRPC3 [PMID 1334462, 1708307, 2196173, 8125934, 8316840, 8903320 and 19 more].
HRAS changes the state of ABI1 [PMID 1652056, 7982920, 8052307, 9029085, 9307042, 9593664 and 38 more]; ABI2, WASF1 [PMID 1652056, 7982920, 8052307, 9029085, 9307042, 9593664 and 25 more]; ADAP1 [PMID 1652056, 7982920, 8052307, 9029085, 9307042, 9593664 and 24 more]; AKT1 [PMID 1652056, 7637810, 7982920, 8052307, 8524413, 8617294 and 63 more]; AKT2, AKT3 [PMID 1652056, 7982920, 8052307, 9029085, 9307042, 9512493 and 24 more]; APC, ARHGEF4 [PMID 1652056, 7982920, 8052307, 9029085, 9307042, 9593664 and 24 more]; ARAP3 [PMID 1652056, 7982920, 8052307, 9029085, 9307042, 9593664 and 24 more]; ARF6 [PMID 1652056, 7982920, 8052307, 9029085, 9307042, 9593664 and 27 more]; BRK1, CYFIP2, NCKAP1 [PMID 1652056, 7982920, 8052307, 9029085, 9307042, 9593664 and 35 more]; BTK, ITK [PMID 1652056, 7982920, 8052307, 9029085, 9307042, 9326591 and 24 more]; CYTH1 [PMID 1652056, 7982920, 8052307, 9029085, 9072969, 9307042 and 25 more]; CYTH2 [PMID 1652056, 7982920, 8052307, 9029085, 9072969, 9307042 and 27 more]; CYTH3 [PMID 1652056, 7982920, 8052307, 9029085, 9072969, 9307042 and 28 more]; DOK1 [PMID 1652056, 7982920, 8052307, 9029085, 9307042, 9593664 and 25 more]; EPS8, SOS1 [PMID 1652056, 7982920, 8052307, 9029085, 9307042, 9593664 and 29 more]; GAB1 [PMID 1652056, 7982920, 8052307, 9029085, 9307042, 9593664 and 28 more]; GSN [PMID 1652056, 7982920, 8052307, 8744948, 9029085, 9307042 and 24 more]; MTOR [PMID 1652056, 7982920, 8052307, 9029085, 9307042, 9593664 and 27 more]; PDPK1 [PMID 1652056, 7982920, 8052307, 9029085, 9307042, 9593664 and 25 more]; PIK3CA [PMID 1375946, 1381348, 1652056, 1718989, 7499247, 7513258 and 55 more]; RAC1 [PMID 1652056, 7627555, 7982920, 8052307, 9029085, 9307042 and 67 more]; SGK1 [PMID 1652056, 7982920, 8052307, 9029085, 9307042, 9593664 and 25 more]; VAV2 [PMID 1652056, 7982920, 8052307, 9029085, 9307042, 9438848 and 25 more]; WASF2 [PMID 1652056, 7982920, 8052307, 9029085, 9307042, 9593664 and 34 more].
ITK changes the state of ARFGAP1 [PMID 1708307, 8125934, 8316840, 8903320, 9115251, 9388229 and 14 more]; CALM1, CALM2, CALM3 [PMID 1708307, 8125934, 8316840, 8903320, 9115251, 9398617 and 16 more]; CHN2 [PMID 1708307, 8125934, 8316840, 8903320, 9115251, 9398617 and 14 more]; HRAS [PMID 1379346, 1708307, 7637786, 7684828, 7828890, 8125934 and 44 more]; KRAS [PMID 1708307, 8125934, 8316840, 8903320, 9115251, 9398617 and 16 more]; NFATC2 [PMID 1708307, 8125934, 8316840, 8903320, 9115251, 9398617 and 14 more]; NRAS [PMID 1379346, 1708307, 8125934, 8316840, 8903320, 9115251 and 24 more]; PRKCA [PMID 1708307, 7612269, 8034732, 8125934, 8316840, 8319594 and 28 more]; PRKCB [PMID 1708307, 7612269, 8034732, 8125934, 8316840, 8319594 and 22 more]; PRKCD [PMID 1708307, 7499357, 7612269, 7935392, 8034732, 8125934 and 36 more]; PRKCE [PMID 1708307, 7612269, 7737351, 8034732, 8125934, 8316840 and 27 more]; PRKCG [PMID 1708307, 8125934, 8316840, 8319594, 8903320, 9115251 and 16 more]; PRKCH [PMID 1708307, 8125934, 8316840, 8319594, 8903320, 9115251 and 14 more]; PRKCQ [PMID 1708307, 3919143, 7612269, 8034732, 8125934, 8316840 and 29 more]; PRRT2 [PMID 1708307, 8125934, 8316840, 8903320, 9115251, 9398617 and 15 more]; RASGRP1 [PMID 1708307, 7612269, 8034732, 8125934, 8316840, 8903320 and 23 more]; RASGRP2 [PMID 1708307, 7612269, 8034732, 8125934, 8316840, 8903320 and 23 more]; RRAS [PMID 1708307, 8125934, 8316840, 8903320, 9115251, 9228027 and 22 more]; TRPC3 [PMID 1708307, 7612269, 8034732, 8125934, 8316840, 8903320 and 21 more].
Each of KIRREL1, NPHS1, NPHS2 changes the state of ARFGAP1 [PMID 1708307, 8125934, 8316840, 8903320, 9115251, 9388229 and 14 more]; CALM1, CALM2, CALM3 [PMID 1708307, 8125934, 8316840, 8903320, 9115251, 9398617 and 16 more]; CHN2 [PMID 1708307, 8125934, 8316840, 8903320, 9115251, 9398617 and 14 more]; HRAS [PMID 1379346, 1708307, 7637786, 7684828, 7828890, 8125934 and 44 more]; KRAS [PMID 1708307, 8125934, 8316840, 8903320, 9115251, 9398617 and 16 more]; NFATC2 [PMID 1708307, 8125934, 8316840, 8903320, 9115251, 9398617 and 14 more]; NRAS [PMID 1379346, 1708307, 8125934, 8316840, 8903320, 9115251 and 24 more]; PRKCA [PMID 1708307, 8125934, 8316840, 8319594, 8486706, 8903320 and 22 more]; PRKCB, PRKCG [PMID 1708307, 8125934, 8316840, 8319594, 8903320, 9115251 and 16 more]; PRKCD [PMID 1708307, 7935392, 8125934, 8316840, 8319594, 8903320 and 20 more]; PRKCE [PMID 1708307, 7737351, 8125934, 8316840, 8319594, 8486706 and 20 more]; PRKCH [PMID 1708307, 8125934, 8316840, 8319594, 8903320, 9115251 and 14 more]; PRKCQ [PMID 1708307, 3919143, 8125934, 8316840, 8319594, 8903320 and 20 more]; PRRT2 [PMID 1708307, 8125934, 8316840, 8903320, 9115251, 9398617 and 15 more]; RASGRP1 [PMID 1708307, 8125934, 8316840, 8903320, 9115251, 9398617 and 15 more]; RASGRP2 [PMID 1708307, 8125934, 8316840, 8903320, 9115251, 9398617 and 15 more]; RRAS [PMID 1708307, 8125934, 8316840, 8903320, 9115251, 9228027 and 22 more]; TRPC3 [PMID 1708307, 8125934, 8316840, 8903320, 9115251, 9398617 and 14 more].

Genes (94): ABI1, ABI2, ADAP1, AKT1, AKT2, AKT3, APC, ARAP3, ARF6, ARFGAP1, ARHGEF4, ARRB1, ARRB2, BLK, BLNK, BRK1, BTK, CALM1, CALM2, CALM3, CBL, CHN2, CXCL8, CXCR1, CYFIP2, CYTH1, CYTH2, CYTH3, DNM1, DOK1, EPS8, FGR, FYN, GAB1, GNA14, GNA15, GNAI2, GNB1, GNG2, GRAP2, GRK2, GSN, HCK, HRAS, ITK, KIRREL1, KRAS, LAT, LCK, LCP2, LYN, MTG1, MTOR, NCKAP1, NFATC2, NPHS1, NPHS2, NRAS, PDGFB, PDGFRB, PDPK1, PIK3CA, PIK3CG, PIK3R6, PLCB1, PLCB2, PLCB3, PLCG1, PLCG2, PLD1, PRKCA, PRKCB, PRKCD, PRKCE, PRKCG, PRKCH, PRKCQ, PRRT2, RAB5A, RAC1, RASGRP1, RASGRP2, RRAS, SGK1, SOS1, SRC, SYK, TRPC3, VAV1, VAV2, WASF1, WASF2, YES1, ZAP70
Small molecules (3): 1D-myo-inositol 1,4,5-trisphosphate; Ca ++; GTP